# Chrysophanic acid 9-anthrone
KEGG compound C10314
Also called: Chrysophanol anthrone; Chrysarobin

## Properties
* Formula: C15H12O3
* Exact mass: 240.0786
* Mol weight: 240.25

## Classification
* Lipids > PK  Polyketides > PK13 Aromatic polyketides > PK1304 Anthracenes and phenanthrenes
* Phytochemical compounds > Polyketides > Anthraquinones > Anthrone type

## Cross-references
* CAS: 491-58-7
* PubChem: 12500
* ChEBI: 3686
* LIPIDMAPS: LMPK13040005
* KNApSAcK: C00002806
* NIKKAJI: J61.258H
